6 alpha-naloxol
organism not stated, Comparative Toxicogenomics Database, MeSH C023833

Interactions in context:
- 6 alpha-naloxol binds to and results in decreased activity of OPRM1 protein (PMID 11413242)
